One subsystem of Smallbone2013 - Yeast metabolic model with modular rate law (BioModels BIOMD0000000472), a genome-scale metabolic model of Saccharomyces cerevisiae S288C: 1 reaction.
The model assigns no subsystems; reactions are grouped by the KEGG pathway of their KEGG reaction, so a group may be only a fragment of its pathway.

1. acetyl-Coa carboxylase
   acetyl-CoA + ATP + bicarbonate <-> ADP + malonyl-CoA + phosphate  (cell)
   KEGG R00742

Subsystem: Fatty acid biosynthesis